A human signalling or metabolic network element (an asterisk marks a variant)

Definition:
SMO* -> (SUFU+KIF7) // GLI => (BMP2/4,HHIP,GLI1,PTCH,WNT)

Steps:
1) SMO* acts upstream of (SUFU+KIF7).
2) (SUFU+KIF7) has lost its interaction with GLI (GLI1, GLI2, GLI3).
3) GLI induces expression of (BMP2/4,HHIP,GLI1,PTCH,WNT) (BMP2, BMP4, HHIP, GLI1, PTCH1, PTCH2, WNT1, WNT2, WNT2B, WNT3, WNT3A, WNT4, WNT5A, WNT5B, WNT6, WNT7A, WNT7B, WNT8A, WNT8B, WNT9A, WNT9B, WNT10A, WNT10B, WNT16).

Variants:
- 6608v1 (SMO*)  SMO mutation

Genes:
- SMO; smoothened, frizzled class receptor (GeneID 6608)
- SUFU; SUFU negative regulator of hedgehog signaling (GeneID 51684)
- KIF7; kinesin family member 7 (GeneID 374654)
- GLI1; GLI family zinc finger 1 (GeneID 2735)
- GLI2; GLI family zinc finger 2 (GeneID 2736)
- GLI3; GLI family zinc finger 3 (GeneID 2737)
- BMP2; bone morphogenetic protein 2 (GeneID 650)
- BMP4; bone morphogenetic protein 4 (GeneID 652)
- HHIP; hedgehog interacting protein (GeneID 64399)
- PTCH1; patched 1 (GeneID 5727)
- PTCH2; patched 2 (GeneID 8643)
- WNT1; Wnt family member 1 (GeneID 7471)
- WNT2; Wnt family member 2 (GeneID 7472)
- WNT2B; Wnt family member 2B (GeneID 7482)
- WNT3; Wnt family member 3 (GeneID 7473)
- WNT3A; Wnt family member 3A (GeneID 89780)
- WNT4; Wnt family member 4 (GeneID 54361)
- WNT5A; Wnt family member 5A (GeneID 7474)
- WNT5B; Wnt family member 5B (GeneID 81029)
- WNT6; Wnt family member 6 (GeneID 7475)
- WNT7A; Wnt family member 7A (GeneID 7476)
- WNT7B; Wnt family member 7B (GeneID 7477)
- WNT8A; Wnt family member 8A (GeneID 7478)
- WNT8B; Wnt family member 8B (GeneID 7479)
- WNT9A; Wnt family member 9A (GeneID 7483)
- WNT9B; Wnt family member 9B (GeneID 7484)
- WNT10A; Wnt family member 10A (GeneID 80326)
- WNT10B; Wnt family member 10B (GeneID 7480)
- WNT16; Wnt family member 16 (GeneID 51384)

Name of this network: Mutation-activated SMO to Hedgehog signaling pathway
KEGG network element N00017, Homo sapiens
Type: Variant

Network maps:
- Basal cell carcinoma (nt06269)
- HH signaling (cancer) (nt06217)

Pathways:
- Basal cell carcinoma (hsa05217)

Diseases:
- Basal cell carcinoma (H00039)

References:
- Pasca di Magliano M and Hebrok M. Hedgehog signalling in cancer formation and maintenance. Nat Rev Cancer 3:903-11 (2003) PMID:14737121
- Saldanha G et al. Basal cell carcinoma: a dermatopathological and molecular biological update. Br J Dermatol 148:195-202 (2003) PMID:12588368
- Tsai KY and Tsao H. The genetics of skin cancer. Am J Med Genet C Semin Med Genet 131C:82-92 (2004) PMID:15468170
- Iwasaki JK et al. The molecular genetics underlying basal cell carcinoma pathogenesis and links to targeted therapeutics. J Am Acad Dermatol 66:e167-78 (2012) PMID:20800318
